Organism: Shigella sonnei (strain Ss046)

Sub-pathway: chorismate from D-erythrose 4-phosphate and phosphoenolpyruvate
Step 2 of 7: 3-dehydroquinate synthase, gene aroB (SSON_3520), UniProt Q3YWN4, EC 4.2.3.4
  7-phospho-2-dehydro-3-deoxy-D-arabino-heptonate = 3-dehydroquinate + phosphate [RHEA:21968]
  Cofactors: Co(2+), Zn(2+), NAD(+)
  Location: Cytoplasm
  Function: Catalyzes the conversion of 3-deoxy-D-arabino-heptulosonate 7-phosphate (DAHP) to dehydroquinate (DHQ).
  Evidence for the pathway: by sequence model
Step 3 of 7: 3-dehydroquinate dehydratase, gene aroD (SSON_1461), UniProt Q3Z247, EC 4.2.1.10
  3-dehydroquinate = 3-dehydroshikimate + H2O [RHEA:21096]
  Evidence for the pathway: by sequence model
Step 4 of 7: Shikimate dehydrogenase (NADP(+)), gene aroE (SSON_3422), UniProt Q3YWX7, EC 1.1.1.25
  shikimate + NADP(+) = 3-dehydroshikimate + NADPH + H(+) [RHEA:17737]
  Function: Involved in the biosynthesis of the chorismate, which leads to the biosynthesis of aromatic amino acids. Catalyzes the reversible NADPH linked reduction of 3-dehydroshikimate (DHSA) to yield shikimate (SA).
  Evidence for the pathway: by sequence model
Step 4 of 7: Quinate/shikimate dehydrogenase, gene ydiB (SSON_1462), UniProt Q3Z246, EC 1.1.1.282
  L-quinate + NAD(+) = 3-dehydroquinate + NADH + H(+) [RHEA:22364]
  L-quinate + NADP(+) = 3-dehydroquinate + NADPH + H(+) [RHEA:18425]
  shikimate + NADP(+) = 3-dehydroshikimate + NADPH + H(+) [RHEA:17737]
  shikimate + NAD(+) = 3-dehydroshikimate + NADH + H(+) [RHEA:17741]
  Evidence for the pathway: by sequence model
Step 5 of 7: Shikimate kinase 1, gene aroK (SSON_3521), UniProt Q3YWN3, EC 2.7.1.71
  shikimate + ATP = 3-phosphoshikimate + ADP + H(+) [RHEA:13121]
  Cofactors: Mg(2+)
  Location: Cytoplasm
  Evidence for the pathway: by sequence model
Step 5 of 7: Shikimate kinase 2, gene aroL (SSON_0364), UniProt Q3Z522, EC 2.7.1.71
  shikimate + ATP = 3-phosphoshikimate + ADP + H(+) [RHEA:13121]
  Cofactors: Mg(2+)
  Location: Cytoplasm
  Evidence for the pathway: by sequence model
Step 6 of 7: 3-phosphoshikimate 1-carboxyvinyltransferase, gene aroA (SSON_0909), UniProt Q3Z3L4, EC 2.5.1.19
  3-phosphoshikimate + phosphoenolpyruvate => 5-O-(1-carboxyvinyl)-3-phosphoshikimate + phosphate [RHEA:21256]
  Location: Cytoplasm
  Evidence for the pathway: by sequence model
Step 7 of 7: Chorismate synthase, gene aroC (SSON_2387), UniProt Q3YZN2, EC 4.2.3.5
  5-O-(1-carboxyvinyl)-3-phosphoshikimate = chorismate + phosphate [RHEA:21020]
  Cofactors: FMNH2
  Function: Catalyzes the anti-1,4-elimination of the C-3 phosphate and the C-6 proR hydrogen from 5-enolpyruvylshikimate-3-phosphate (EPSP) to yield chorismate, which is the branch point compound that serves as the starting substrate for the three terminal pathways of aromatic amino acid biosynthesis. This reaction introduces a second double bond into the aromatic ring system.
  Evidence for the pathway: by sequence model

Pathway: chorismate biosynthesis (metabolic intermediate biosynthesis) in Shigella sonnei (strain Ss046).
